RAB33B recruitment of ATG16L1-ATG12-ATG5 complex to phagophore (Human)
Organism: Homo sapiens
Type: Gene Ontology causal activity model

Activities:
1. G protein activity, enabled by RAB33B [PMID 32960676]
   input: ATG16L1 [PMID 32960676]
   occurs in: GO:7770114 [PMID 32960676]
   part of: protein localization to phagophore assembly site (primary input ATG16L1) [PMID 32960676]
   directly positively regulates (+) step 2 (ATG16L1 protein-membrane adaptor activity) [PMID 21808068]

2. protein-membrane adaptor activity, enabled by ATG16L1 [PMID 30778222]
   input: ATG12 [PMID 30778222]; ATG5 [PMID 30778222]
   occurs in: autophagosome membrane [PMID 29317426]
   part of: autophagosome assembly [PMID 30778222]
   directly positively regulates (+) step 3 (ATG5 Atg8-family ligase activity) [PMID 30778222]

3. Atg8-family ligase activity, enabled by ATG5 [PMID 23202584]
   occurs in: autophagosome [PMID 15292400]
   part of: autophagosome assembly [PMID 23202584]
   directly positively regulates (+) step 9 (MAP1LC3A phospholipid binding); step 8 (MAP1LC3B phosphatidylethanolamine binding); step 7 (MAP1LC3C phosphatidylethanolamine binding); step 6 (GABARAP phosphatidylethanolamine binding); step 5 (GABARAPL1 phospholipid binding); step 4 (GABARAPL2 phosphatidylethanolamine binding)

4. phosphatidylethanolamine binding, enabled by GABARAPL2 [PMID 15169837]
   occurs in: autophagosome membrane [PMID 15169837]
   part of: autophagosome assembly [GO_REF:0000033]

5. phospholipid binding, enabled by GABARAPL1 [PMID 20404487]
   occurs in: autophagosome membrane [GO_REF:0000033]
   part of: autophagosome assembly [GO_REF:0000033]

6. phosphatidylethanolamine binding, enabled by GABARAP [PMID 15169837]
   occurs in: autophagosome membrane [PMID 15169837]
   part of: autophagosome assembly [GO_REF:0000033]

7. phosphatidylethanolamine binding, enabled by MAP1LC3C [PMID 12740394]
   occurs in: autophagosome membrane [GO_REF:0000033]
   part of: autophagosome assembly [GO_REF:0000033]

8. phosphatidylethanolamine binding, enabled by MAP1LC3B [PMID 15355958]
   occurs in: autophagosome membrane [GO_REF:0000033]
   part of: autophagosome assembly [GO_REF:0000033]

9. phospholipid binding, enabled by MAP1LC3A [PMID 15187094]
   occurs in: autophagosome membrane [GO_REF:0000033]
   part of: autophagosome assembly [PMID 24290141]

Gene products: ATG12, ATG16L1, ATG5, GABARAP, GABARAPL1, GABARAPL2, MAP1LC3A, MAP1LC3B, MAP1LC3C, RAB33B